Regulon: LiuQ regulon
Organism: Burkholderia xenovorans LB400
Source: RegPrecise 3
Regulator type: Transcription factor
Regulation mode: repressor
Size: 9 genes in 4 operons
Method: comparative genomics reconstruction; positions are relative to the first gene's start codon
Biological process: Branched-chain amino acid degradation
Regulator family: TetR
Regulator locus tag: Bxe_A1393, Bxe_B0959
Regulog: LiuQ - Burkholderia

Regulated operons:
- liuQ1. Site: TTGAGTATCACTCAG at -126 (score 5.4). Genes: liuQ1 (Bxe_B0959): Predicted transcriptional regulator LiuQ of leucine degradation pathway, TetR family.
- atuB-acsA-Bxe_A1396. Sites: TTGAGTCTAGCTCAA at -139 (score 5.2); ATGAGCTAAACTCAA at -53 (score 5). Genes: atuB (Bxe_A1394): Short-chain dehydrogenase/reductase SDR; acsA (Bxe_A1395): Acetyl-coenzyme A synthetase (EC 6.2.1.1); Bxe_A1396: Transcriptional regulator, AsnC family.
- liuA-liuB-liuC-liuD. Site: CTGAGTGATACTCAA at -186 (score 5.4). Genes: liuA (Bxe_B0960): Isovaleryl-CoA dehydrogenase (EC 1.3.99.10); Acyl-CoA dehydrogenase, short-chain specific (EC 1.3.99.2); liuB (Bxe_B0961): Methylcrotonyl-CoA carboxylase carboxyl transferase subunit (EC 6.4.1.4); liuC (Bxe_B0962): Methylglutaconyl-CoA hydratase (EC 4.2.1.18); liuD (Bxe_B0963): Methylcrotonyl-CoA carboxylase biotin-containing subunit (EC 6.4.1.4).
- liuQ2. Sites: TTGAGTTTAGCTCAT at -136 (score 5); TTGAGCTAGACTCAA at -50 (score 5.2). Genes: liuQ2 (Bxe_A1393): Predicted transcriptional regulator LiuQ of leucine degradation pathway, TetR family.
